# U4/U6 small nuclear ribonucleoprotein Prp4 (gene PRPF4, UniProt O43172, HMDBP09500, locus 9q31-q33); also called PRP4 homolog, U4/U6 snRNP 60 kDa protein, WD splicing factor Prp4, hPrp4

Organism: Homo sapiens
Type: enzyme
Location: Nucleus speckle
General function: Involved in RNA splicing
Specific function: Involved in pre-mRNA splicing
Domains: WD40 (PF00400), PRP4 (PF08799)

## Associated metabolites
Adenosine triphosphate; ADP

## Gene Ontology
Process: rna splicing; rna processing; rna metabolic process; cellular macromolecule metabolic process; macromolecule metabolic process; metabolic process

## References
PMID 15489334, PMID 19608861, PMID 15164053, PMID 9257651, PMID 9404889, PMID 9328476, PMID 9000057, PMID 12875835